# INTS6L
Organism: Homo sapiens
Identifier: Q5JSJ4
Protein name: Integrator complex subunit 6-like

Regulation collected from pathway and interaction resources:
1. Binding partners, no direction known: MAPK14 [SPIKE; PMID 20936779]

Intercellular roles and location: intracellular